Class: G protein-coupled receptor

Members:
BB1 receptor: NMBR (neuromedin B receptor)
BB2 receptor: GRPR (gastrin releasing peptide receptor)
BB3 receptor: BRS3 (bombesin receptor subtype 3)

Target family: Bombesin receptors